Ligand: Tgfb3
Organism: Mus musculus
Protein name: Transforming growth factor beta-3 proprotein

Receptors in cell-cell communication lists:
1. Tgfbr2 (TGF-beta receptor type-2): listed by Baccin 2020, Cain 2020, CellTalkDB, ConnectomeDB2025, Ding 2016, NicheNet v1, Skelly 2018, Yuzwa 2016; inferred from the human pair; Cytokine; secreted ligand; curators' verdict: correct; PMID 21423151, 8940041, 11850637, 12729750, 11382746, 8106553
2. Tgfbr3 (Transforming growth factor beta receptor type 3): listed by Baccin 2020, Cain 2020, CellTalkDB, ConnectomeDB2025, Ding 2016, LIANA mouse consensus, NicheNet v1, Skelly 2018; inferred from the human pair; Cytokine; secreted ligand; curators' verdict: correct; PMID 30158983, 19842711, 11382746
3. Acvrl1 (Activin receptor type-1-like): listed by Baccin 2020, Cain 2020, ConnectomeDB2025, LIANA mouse consensus, NicheNet v1, Skelly 2018, Yuzwa 2016; inferred from the human pair; Cytokine; secreted ligand; curators' verdict: likely; PMID 10187774
4. Eng (Endoglin): listed by Baccin 2020, Cain 2020, CellTalkDB, ConnectomeDB2025, LIANA mouse consensus, NicheNet v1, Skelly 2018; inferred from the human pair; predicted; Cytokine; secreted ligand; curators' verdict: correct; PMID 24166734, 10187774, 9872992
5. Tgfbr1 (TGF-beta receptor type-1): listed by Baccin 2020, Cain 2020, CellTalkDB, ConnectomeDB2025, NicheNet v1, Skelly 2018, Yuzwa 2016; inferred from the human pair; Cytokine; secreted ligand; curators' verdict: correct; PMID 21423151, 10187774, 11850637, 12060054, 12607775
6. Itgb6 (Integrin beta-6): listed by ConnectomeDB2025, LIANA mouse consensus, NicheNet v1, Yuzwa 2016; inferred from the human pair; predicted; PMID 11821050, 25383667
7. Itgav (Integrin alpha-V): listed by ConnectomeDB2025, NicheNet v1, Yuzwa 2016; inferred from the human pair; predicted; PMID 11821050, 25383667
8. Itgb1 (Integrin beta-1): listed by ConnectomeDB2025, LIANA mouse consensus, NicheNet v1; inferred from the human pair; predicted; PMID 12415008
9. Acvr1 (Activin receptor type-1): listed by CellTalkDB, ConnectomeDB2025; inferred from the human pair; PMID 10187774, 29376829
10. Acvr1+Tgfbr1+Tgfbr2: listed by CellChatDB v2, LIANA mouse consensus; TGFb signalling; secreted signaling; PMID 29376829
11. Acvr1b+Tgfbr2: listed by CellChatDB v2, LIANA mouse consensus; TGFb signalling; secreted signaling; PMID 27449815
12. Acvr1c+Tgfbr2: listed by CellChatDB v2, LIANA mouse consensus; TGFb signalling; secreted signaling; PMID 27449815
13. Itgb3 (Integrin beta-3): listed by LIANA mouse consensus, NicheNet v1; predicted
14. Itgb5 (Integrin beta-5): listed by LIANA mouse consensus, NicheNet v1; predicted
15. Tgfbr1+Tgfbr2: listed by CellChatDB v2, LIANA mouse consensus; TGFb signalling; secreted signaling; KEGG: mmu04350
16. Acvr1+Tgfbr2: listed by LIANA mouse consensus
17. Itga8 (Integrin alpha-8): listed by ConnectomeDB2025; inferred from the human pair; PMID 12415008
18. Itgb8 (Integrin beta-8): listed by NicheNet v1; predicted
19. Sdc4 (Syndecan-4): listed by NicheNet v1; predicted